Organism: Lactobacillus delbrueckii subsp. bulgaricus (strain ATCC 11842 / DSM 20081 / BCRC 10696 / JCM 1002 / NBRC 13953 / NCIMB 11778 / NCTC 12712 / WDCM 00102 / Lb 14)

Regulator: Arginine repressor, gene argR (Ldb0810), UniProt Q1GAN0
  Location: Cytoplasm
  Function: Regulates arginine biosynthesis genes.

Pathway: L-arginine biosynthesis (amino-acid biosynthesis) in Lactobacillus delbrueckii subsp. bulgaricus (strain ATCC 11842 / DSM 20081 / BCRC 10696 / JCM 1002 / NBRC 13953 / NCIMB 11778 / NCTC 12712 / WDCM 00102 / Lb 14).
